Pathway figure: Fighting HER2 in Gastric Cancer: Current Approaches and Future Landscapes
Paper: Fighting HER2 in Gastric Cancer: Current Approaches and Future Landscapes. Margherita Ratti, et al. Int J Mol Sci. 2025 Aug;26(15). PMC12346744, F1

Caption: HER2 pathway and its effect on cell cycle regulation
